Djenkolate (cpd05190) in ModelSEED biochemistry

formula C7H14N2O4S2, charge 0, mass 254.0; SMILES [NH3+][C@@H](CSCSC[C@H]([NH3+])C(=O)[O-])C(=O)[O-]; InChIKey JMQMNWIBUCGUDO-WHFBIAKZSA-N

Synonyms: 3,3'-(methylenedithio)-di-L-alanine; 3,3'-methylenedithiobis(2-aminopropanoic acid); Djenkolic acid; L-Djenkolic acid; L-cysteine thioacetal of formaldehyde; L-djenkolate; L-djenkolic acid; alanine, 3,3'-(methylenedithio)di-

KEGG C08275; MetaCyc CPD-3740; BiGG djenk

Formed in:
- H2O [inside] + ATP [inside] + Djenkolate [outside] => ADP [inside] + Phosphate [inside] + H+ [inside] + Djenkolate [inside] (rxn05548)
- H+ [outside] + Djenkolate [outside] <=> H+ [inside] + Djenkolate [inside] (rxn12534)
Consumed in:
- Djenkolate <=> Dehydroalanine + S-(mercaptomethyl)-L-cysteine (rxn44489)
- H2O + Djenkolate <=> NH3 + Pyruvate + S-(mercaptomethyl)-L-cysteine (rxn45781)